Kinetic measurements of one enzymatic reaction
Ovis aries: L-iditol 2-dehydrogenase (EC 1.1.1.14), SORD (P07846). Source: Substrate specificity of sheep liver sorbitol dehydrogenase (PMID 9461546).
  forward direction; tissue liver; pH 7.4, 23.5 °C; concentration(NAD+) 0.001 M, Km(D-glycero-D-gluco-Heptitol) 0.025 M, kcat/Km(D-glycero-D-gluco-Heptitol) 1.8e+05 M^-1 s^-1, concentration(D-glycero-D-gluco-Heptitol) 0.005 to 0.125 M, kcat 4.5 s^-1
  forward direction; tissue liver; pH 9.9, 23.5 °C; Km(D-glycero-D-gluco-Heptitol) 0.0054 M, concentration(D-glycero-D-gluco-Heptitol) 0.001 to 0.027 M, kcat/Km(D-glycero-D-gluco-Heptitol) 1.481e+06 M^-1 s^-1, concentration(NAD+) 0.001 M, kcat 8 s^-1
  forward direction; tissue liver

Reaction: NAD+ + D-glycero-D-gluco-Heptitol <-> NADH + H+ + D-Sedoheptulose (SABIO-RK)